Reaction: L-Glutamine + D-Fructose 6-phosphate <-> L-Glutamate + D-Glucosamine 6-phosphate (SABIO-RK)

Bos taurus: glutamine---fructose-6-phosphate transaminase (isomerizing) (EC 2.6.1.16), GFPT2 (Q08DQ2). Source: Regulation of the synthesis of nucleoside diphosphate sugars in reticulo-endothelial tissues (PMID 1149741).
  - L-Glutamine + D-Fructose 6-phosphate => L-Glutamate + D-Glucosamine 6-phosphate; tissue mesenteric lymph node; inhibited by UDPglucose; rate law Competitive inhibition; pH 7.5, 37 °C; Km(D-Fructose 6-phosphate) 0.0003 M, concentration(D-Fructose 6-phosphate) 0.00025 to 0.002 M, Ki(UDPglucose) 0.0004 M, concentration(UDPglucose) 0 to 0.0008 M, concentration(L-Glutamine) 0.02 M
  - D-Fructose 6-phosphate + L-Glutamine => D-Glucosamine 6-phosphate + L-Glutamate; tissue mesenteric lymph node; inhibited by UDP-N-acetyl-D-glucosamine; rate law Competitive inhibition; pH 7.5, 37 °C; Km(D-Fructose 6-phosphate) 0.0003 M, concentration(D-Fructose 6-phosphate) 0.00025 to 0.002 M, concentration(L-Glutamine) 0.02 M, Ki(UDP-N-acetyl-D-glucosamine) 4.5e-05 M, concentration(UDP-N-acetyl-D-glucosamine) 0 to 6e-05 M
Escherichia coli: glutamine---fructose-6-phosphate transaminase (isomerizing) (EC 2.6.1.16), glmS (P17169). Source: Ammonia channeling in bacterial glucosamine-6-phosphate synthase (Glms): molecular dynamics simulations and kinetic studies of protein mutants (PMID 17559838).
  - D-Fructose 6-phosphate + L-Glutamine => L-Glutamate + D-Glucosamine 6-phosphate
  - D-Fructose 6-phosphate + L-Glutamine => D-Glucosamine 6-phosphate + L-Glutamate
  - L-Glutamine + D-Fructose 6-phosphate => D-Glucosamine 6-phosphate + L-Glutamate
  - D-Fructose 6-phosphate + L-Glutamine => D-Glucosamine 6-phosphate + L-Glutamate; recombinant; pH 7.5, 37 °C; kcat/Km(L-Glutamine) 6.36e+04 M^-1 s^-1, kcat 17.17 ± 0.08333 s^-1, concentration(unknown compound) 0.0005 to 0.001 mg/ml, concentration(D-Fructose 6-phosphate) 0.01 M, Km(L-Glutamine) 0.00027 ± 2e-05 M
  - L-Glutamine + D-Fructose 6-phosphate => L-Glutamate + D-Glucosamine 6-phosphate; recombinant; pH 7.5, 37 °C; concentration(L-Glutamine) 0.01 M, Km(D-Fructose 6-phosphate) 0.00036 ± 2e-05 M, kcat/Km(D-Fructose 6-phosphate) 4e+04 M^-1 s^-1, kcat 14.42 ± 0.01667 s^-1, concentration(unknown compound) 0.0005 to 0.001 mg/ml
  - L-Glutamine + D-Fructose 6-phosphate => L-Glutamate + D-Glucosamine 6-phosphate
Rattus norvegicus: glutamine---fructose-6-phosphate transaminase (isomerizing) (EC 2.6.1.16), Gfpt1 (P82808). Source: Effect of phosphoglucose isomerase and glucose 6-phosphate on UDP-N-acetylglucosamine inhibition of L-glutamine-D-fructose 6-phosphate aminotransferase (PMID 5141677).
  - D-Fructose 6-phosphate + L-Glutamine => L-Glutamate + D-Glucosamine 6-phosphate; tissue liver; pH 7.5, 37 °C; Km(D-Fructose 6-phosphate) 0.00031 M, concentration(D-Fructose 6-phosphate) 0 to 0.01 M, concentration(L-Glutamine) 0.015 M
  - D-Fructose 6-phosphate + L-Glutamine => D-Glucosamine 6-phosphate + L-Glutamate; tissue liver; pH 7.5, 37 °C; concentration(L-Glutamine) 0 to 0.015 M, concentration(D-Fructose 6-phosphate) 0.003 to 0.01 M, Km(L-Glutamine) 0.00069 M
Rattus norvegicus: glutamine---fructose-6-phosphate transaminase (isomerizing) (EC 2.6.1.16), Gfpt1 (P82808), Gfpt2 (Q4KMC4). Source: Purification and some kinetic properties of rat liver glucosamine synthetase (PMID 4255955).
  - D-Fructose 6-phosphate + L-Glutamine => L-Glutamate + D-Glucosamine 6-phosphate; tissue liver; rate law Ping Pong Bi Bi; pH 7.5, 37 °C; concentration(D-Fructose 6-phosphate) 9e-05 to 0.0029 M, Km(D-Fructose 6-phosphate) 0.00024 ± 1e-05 M, concentration(L-Glutamine) 0.012 M
  - D-Fructose 6-phosphate + L-Glutamine => D-Glucosamine 6-phosphate + L-Glutamate; tissue liver; rate law Ping Pong Bi Bi; pH 7.5, 37 °C; Km(L-Glutamine) 0.00075 M, concentration(D-Fructose 6-phosphate) 0.005 M, Hill coefficient(L-Glutamine) 1.2, concentration(L-Glutamine) 0.00016 to 0.006 M
  - D-Fructose 6-phosphate + L-Glutamine => D-Glucosamine 6-phosphate + L-Glutamate; tissue liver; rate law Ping Pong Bi Bi; pH 7.5, 37 °C; Km(L-Glutamine) 0.00051 M, concentration(D-Fructose 6-phosphate) 0.005 M, concentration(L-Glutamine) 0.00016 to 0.006 M
Rattus norvegicus: glutamine---fructose-6-phosphate transaminase (isomerizing) (EC 2.6.1.16), Gfpt2 (Q4KMC4), Gfpt1 (P82808). Source: Purification and some kinetic properties of rat liver glucosamine synthetase (PMID 4255955).
  - L-Glutamine + D-Fructose 6-phosphate => L-Glutamate + D-Glucosamine 6-phosphate; tissue liver; rate law Ping Pong Bi Bi; pH 7.5, 37 °C; concentration(L-Glutamine) 0.00016 to 0.006 M, concentration(D-Fructose 6-phosphate) 0.005 M, Km(L-Glutamine) 0.00069 ± 2e-05 M
  - L-Glutamine + D-Fructose 6-phosphate => D-Glucosamine 6-phosphate + L-Glutamate; tissue liver; rate law Ping Pong Bi Bi; pH 7.5, 37 °C; Hill coefficient(D-Fructose 6-phosphate) 1.2, Km(D-Fructose 6-phosphate) 0.00011 M, concentration(L-Glutamine) 0.012 M, concentration(D-Fructose 6-phosphate) 9e-05 to 0.0029 M
  - L-Glutamine + D-Fructose 6-phosphate => L-Glutamate + D-Glucosamine 6-phosphate; tissue liver; rate law Ping Pong Bi Bi; pH 7.5, 37 °C; Km(D-Fructose 6-phosphate) 0.00024 M, concentration(D-Fructose 6-phosphate) 9e-05 to 0.0029 M, concentration(L-Glutamine) 0.012 M